Gepefrine (INN)
KEGG drug D07150

[Properties]
Formula: C9H13NO
Exact mass: 151.0997
Mol weight: 151.2056

[Efficacy]
Antihypotensive

[Interactions]
Drug interaction

[Class]
Cardiovascular agent
DG01703  Cardiotonic
DG01702  Phenethylamine cardiotonic

[Classification]
Anatomical Therapeutic Chemical (ATC) classification > C CARDIOVASCULAR SYSTEM > C01 CARDIAC THERAPY > C01C CARDIAC STIMULANTS EXCL. CARDIAC GLYCOSIDES > C01CA Adrenergic and dopaminergic agents > C01CA15 Gepefrine
Drug groups > Cardiovascular agent > DG01703  Cardiotonic > DG01702  Phenethylamine cardiotonic

[Comment]
Amfetamine derivative
ATC code: C01CA15

[Cross-references]
CAS: 18840-47-6
PubChem: 51091489
LigandBox: D07150
